6-phosphofructo-2-kinase/fructose-2,6-biphosphatase 3 complex
Organism: Mus musculus
Complex Portal accession: CPX-2044
Also called: PFK-2:FDPase-2; 6PF-2-K:Fru-2,6-P2ASE brain or placenta isozyme; 6PF-2-K:Fru-2,6-P2ASE inducible isozyme; PF2K-Pase3 complex
Assembly: Homodimer

Catalyzes the synthesis and degradation of fructose 2,6-bisphosphate, therefore required for both glycolysis and gluconeogenesis. Regulated in the long term at the transcriptional level but the acute response may be controlled by phosphorylation.

Gene Ontology: 6-phosphofructokinase activity (GO:0003872); gluconeogenesis (GO:0006094); 6-phosphofructo-2-kinase/fructose-2,6-biphosphatase 1 complex (GO:0043540); fructose 2,6-bisphosphate metabolic process (GO:0006003); glycolytic process (GO:0006096)

Components:
- Pfkfb3 (UniProt Q9ESY2), 2 copies

EC: 3.1.3.46, 2.7.1.105
Rhea reactions: RHEA:17289, RHEA:15653
Evidence: biological system reconstruction evidence based on orthology evidence used in manual assertion (ECO:0005544)
References: PMID 15581487